MNXR202374: reaction in the MetaNetX namespace

Reaction: 15-deoxy-Delta(12,14)-prostaglandin J2-S-(R)-glutathione = 15-deoxy-Delta(12,14)-prostaglandin J2 + glutathione
Mass and charge balanced.
Compounds:
- 15-deoxy-Delta(12,14)-prostaglandin J2-S-(R)-glutathione (MNXM1378831; chebi:194498), C30H43N3O9S, charge -2, SMILES CCCCC/C=C/C=C1/C(=O)CC(SC[C@H](NC(=O)CC[C@H]([NH3+])C(=O)[O-])C(=O)NCC(=O)[O-])[C@@H]1C/C=C\CCCC(=O)[O-]
- 15-deoxy-Delta(12,14)-prostaglandin J2 (MNXM33413; chebi:85236), C20H27O3, charge -1, SMILES CCCCC/C=C/C=C1/C(=O)C=C[C@@H]1C/C=C\CCCC(=O)[O-]
- glutathione (MNXM490899; chebi:57925), C10H16N3O6S, charge -1, SMILES [NH3+][C@@H](CCC(=O)N[C@@H](CS)C(=O)NCC(=O)[O-])C(=O)[O-]

The same reaction in each source database:
- Rhea 75963: 15-deoxy-Delta(12,14)-prostaglandin J2 + glutathione = 15-deoxy-Delta(12,14)-prostaglandin J2-S-(R)-glutathione
